# Rem2 (rad and gem related GTP binding protein 2)

Organism: Mus musculus
Source: PhosphoSitePlus regulatory sites

Modified sites with a known effect (1):
- S332 phosphorylation: AKFFKQRsRSCHDLS | function: molecular association, regulation; intracellular localization | protein binding: 14-3-3 beta (disrupted) | PMID 17605760

Protein type: G protein; G protein, monomeric; G protein, monomeric, RGK
UniProt: Q8VEL9
